One subsystem of iY75_1357, a genome-scale metabolic model of Escherichia coli str. K-12 substr. W3110: 52 reactions and 15 genes.

reaction | equation | compartment | EC | gene rule | PMID
Acyl-CoA dehydrogenase (octanoyl-CoA) | FAD + Octanoyl-CoA (n-C8:0CoA) <=> FADH2 + Trans-Oct-2-enoyl-CoA | cytosol | 1.3.99.3, 1.3.99.-, 1.3.3.6, 1.3.8.8, 1.3.8.7 | fadE [Y7U_RS01130] | -
3-hydroxyacyl-CoA dehydratase (3-hydroxyoctanoyl-CoA) | (S)-3-Hydroxyoctanoyl-CoA <=> H2O + Trans-Oct-2-enoyl-CoA | cytosol | 4.2.1.17, 4.2.1.74 | fadB [Y7U_RS17835] or fadJ [Y7U_RS12250] | -
Acyl-CoA dehydrogenase (butanoyl-CoA) | Butanoyl-CoA + FAD <=> Crotonoyl-CoA + FADH2 | cytosol | 1.3.99.3, 1.3.8.1, 1.3.99.-, 1.3.3.6, 1.3.8.7 | fadE [Y7U_RS01130] | -
3-hydroxyacyl-CoA dehydratase (3-hydroxybutanoyl-CoA) | (S)-3-Hydroxybutanoyl-CoA <=> Crotonoyl-CoA + H2O | cytosol | 4.2.1.150, 4.2.1.17, 4.2.1.55 | fadB [Y7U_RS17835] or fadJ [Y7U_RS12250] | -
Acyl-CoA dehydrogenase (hexanoyl-CoA) | FAD + Hexanoyl-CoA (n-C6:0CoA) <=> FADH2 + Trans-Hex-2-enoyl-CoA | cytosol | 1.3.99.3 | fadE [Y7U_RS01130] | -
3-hydroxyacyl-CoA dehydratase (3-hydroxyhexanoyl-CoA) | (S)-3-Hydroxyhexanoyl-CoA <=> H2O + Trans-Hex-2-enoyl-CoA | cytosol | 4.2.1.17, 4.2.1.74 | fadB [Y7U_RS17835] or fadJ [Y7U_RS12250] | -
Acyl-CoA dehydrogenase (decanoyl-CoA) | Decanoyl-CoA (n-C10:0CoA) + FAD <=> Trans-Dec-2-enoyl-CoA + FADH2 | cytosol | 1.3.99.3 | fadE [Y7U_RS01130] | -
3-hydroxyacyl-CoA dehydratase (3-hydroxydecanoyl-CoA) | (S)-3-Hydroxydecanoyl-CoA <=> Trans-Dec-2-enoyl-CoA + H2O | cytosol | 4.2.1.17, 4.2.1.74 | fadB [Y7U_RS17835] or fadJ [Y7U_RS12250] | -
Acyl-CoA dehydrogenase (dodecanoyl-CoA) | Dodecanoyl-CoA (n-C12:0CoA) + FAD <=> Trans-Dodec-2-enoyl-CoA + FADH2 | cytosol | 1.3.99.3, 1.3.99.-, 1.3.3.6, 1.3.8.8, 1.3.8.7 | fadE [Y7U_RS01130] | -
3-hydroxyacyl-CoA dehydratase (3-hydroxydodecanoyl-CoA) | (S)-3-Hydroxydodecanoyl-CoA <=> Trans-Dodec-2-enoyl-CoA + H2O | cytosol | 4.2.1.17, 4.2.1.74 | fadB [Y7U_RS17835] or fadJ [Y7U_RS12250] | -
Acyl-CoA dehydrogenase (tetradecanoyl-CoA) | FAD + Tetradecanoyl-CoA (n-C14:0CoA) <=> FADH2 + Trans-Tetradec-2-enoyl-CoA | cytosol | 1.3.99.3, 1.3.8.9, 1.3.99.-, 1.3.3.6, 1.3.8.8, 1.3.8.7 | fadE [Y7U_RS01130] | -
3-cis-2-trans-enoyl-CoA isomerase | Tetradecenoyl-CoA (n-C14:1CoA) <=> Trans-Tetradec-2-enoyl-CoA | cytosol | 5.3.3.8 | fadB [Y7U_RS17835] | -
3-hydroxyacyl-CoA dehydratase (3-hydroxytetradecanoyl-CoA) | (S)-3-Hydroxytetradecanoyl-CoA <=> H2O + Trans-Tetradec-2-enoyl-CoA | cytosol | 4.2.1.17, 4.2.1.74 | fadB [Y7U_RS17835] or fadJ [Y7U_RS12250] | -
Acyl-CoA dehydrogenase (octadecanoyl-CoA) | FAD + Stearoyl-CoA (n-C18:0CoA) <=> FADH2 + Trans-Octadec-2-enoyl-CoA | cytosol | - | fadE [Y7U_RS01130] | -
3-cis-2-trans-enoyl-CoA isomerase | Octadecenoyl-CoA (n-C18:1CoA) <=> Trans-Octadec-2-enoyl-CoA | cytosol | 5.3.3.8 | fadB [Y7U_RS17835] | -
3-hydroxyacyl-CoA dehydratase (3-hydroxyoctadecanoyl-CoA) | (S)-3-Hydroxyoctadecanoyl-CoA <=> H2O + Trans-Octadec-2-enoyl-CoA | cytosol | 4.2.1.134, 4.2.1.17 | fadB [Y7U_RS17835] or fadJ [Y7U_RS12250] | -
3-cis-2-trans-enoyl-CoA isomerase | Octadecenoyl-CoA (n-C18:1CoA) => Trans-Octadec-2-enoyl-CoA | cytosol | 5.3.3.8 | fadB [Y7U_RS17835] | -
3-cis-2-trans-enoyl-CoA isomerase | Hexadecenoyl-CoA (n-C16:1CoA) => Trans-Hexadec-2-enoyl-CoA | cytosol | 5.3.3.8 | fadB [Y7U_RS17835] | -
Acyl-CoA dehydrogenase (hexadecanoyl-CoA) | FAD + Palmitoyl-CoA (n-C16:0CoA) <=> FADH2 + Trans-Hexadec-2-enoyl-CoA | cytosol | 1.3.99.3, 1.3.8.9, 1.3.99.-, 1.3.3.6, 1.3.8.8, 1.3.8.7 | fadE [Y7U_RS01130] | -
3-hydroxyacyl-CoA dehydratase (3-hydroxyhexadecanoyl-CoA) | (S)-3-Hydroxyhexadecanoyl-CoA <=> H2O + Trans-Hexadec-2-enoyl-CoA | cytosol | 4.2.1.17, 4.2.1.74 | fadB [Y7U_RS17835] or fadJ [Y7U_RS12250] | -
3-cis-2-trans-enoyl-CoA isomerase | Hexadecenoyl-CoA (n-C16:1CoA) <=> Trans-Hexadec-2-enoyl-CoA | cytosol | 5.3.3.8 | fadB [Y7U_RS17835] | -
3-cis-2-trans-enoyl-CoA isomerase | Tetradecenoyl-CoA (n-C14:1CoA) => Trans-Tetradec-2-enoyl-CoA | cytosol | 5.3.3.8 | fadB [Y7U_RS17835] | -
Acetyl-CoA C-acetyltransferase | 2 Acetyl-CoA <=> Acetoacetyl-CoA + CoA | cytosol | 2.3.1.9 | Y7U_RS11645 or fadI [Y7U_RS12255] or fadA [Y7U_RS17840] | -
3-hydroxyacyl-CoA dehydrogenase (acetoacetyl-CoA) | Acetoacetyl-CoA + H+ + NADH <=> (S)-3-Hydroxybutanoyl-CoA + NAD+ | cytosol | 1.1.1.35 | fadB [Y7U_RS17835] or fadJ [Y7U_RS12250] | -
3-hydroxyacyl-CoA dehydrogenase (acetoacetyl-CoA) | (S)-3-Hydroxybutanoyl-CoA + NAD+ => Acetoacetyl-CoA + H+ + NADH | cytosol | 1.1.1.35 | fadB [Y7U_RS17835] or fadJ [Y7U_RS12250] | -
Acetyl-CoA carboxylase | Acetyl-CoA + ATP + Bicarbonate => ADP + H+ + Malonyl CoA + Phosphate | cytosol | 6.4.1.2 | Y7U_RS00935 and Y7U_RS12130 and Y7U_RS16865 and Y7U_RS16870 | -
Malonyl-CoA-ACP transacylase | Acyl carrier protein + Malonyl CoA <=> CoA + Malonyl-[acyl-carrier protein] | cytosol | 2.3.1.85, 2.3.1.86, 2.3.1.0, 2.3.1.39, 2.3.1.- | Y7U_RS05710 and Y7U_RS05700 | -
Beta-ketoacyl-ACP synthase | Acetyl-ACP + H+ + Malonyl-[acyl-carrier protein] => Acyl carrier protein + Acetoacetyl-ACP + CO2 | cytosol | 2.3.1.180, 2.3.1.85, 2.3.1.86, 2.3.1.179, 2.3.1.-, 2.3.1.41 | Y7U_RS12165 or Y7U_RS05715 | -
Acetyl-CoA ACP transacylase | Acyl carrier protein + Acetyl-CoA <=> Acetyl-ACP + CoA | cytosol | 2.3.1.180, 2.3.1.85, 2.3.1.86, 2.3.1.179, 2.3.1.-, 2.3.1.38, 2.3.1.41 | Y7U_RS05710 and Y7U_RS05695 | -
Beta-ketoacyl-ACP synthase (2) | Acetyl-CoA + H+ + Malonyl-[acyl-carrier protein] => Acetoacetyl-ACP + CO2 + CoA | cytosol | 2.3.1.180 | Y7U_RS05695 | -
Malonyl-ACP decarboxylase | H+ + Malonyl-[acyl-carrier protein] => Acetyl-ACP + CO2 | cytosol | 4.1.1.87 | Y7U_RS12165 | -
Acetyl-CoA C-acyltransferase (butanoyl-CoA) (r) | Acetyl-CoA + Butanoyl-CoA <=> 3-Oxohexanoyl-CoA + CoA | cytosol | 2.3.1.9, 2.3.1.16 | fadI [Y7U_RS12255] or fadA [Y7U_RS17840] | -
3-hydroxyacyl-CoA dehydrogenase (3-oxohexanoyl-CoA) | 3-Oxohexanoyl-CoA + H+ + NADH <=> (S)-3-Hydroxyhexanoyl-CoA + NAD+ | cytosol | 1.1.1.35, 1.1.1.211 | fadB [Y7U_RS17835] or fadJ [Y7U_RS12250] | -
3-hydroxyacyl-CoA dehydrogenase (3-oxohexanoyl-CoA) | (S)-3-Hydroxyhexanoyl-CoA + NAD+ => 3-Oxohexanoyl-CoA + H+ + NADH | cytosol | 1.1.1.35, 1.1.1.211 | fadB [Y7U_RS17835] or fadJ [Y7U_RS12250] | -
Acetyl-CoA C-acyltransferase (hexanoyl-CoA) (r) | Acetyl-CoA + Hexanoyl-CoA (n-C6:0CoA) <=> 3-Oxooctanoyl-CoA + CoA | cytosol | 2.3.1.9 | fadI [Y7U_RS12255] or fadA [Y7U_RS17840] | -
3-hydroxyacyl-CoA dehydrogenase (3-oxooctanoyl-CoA) | 3-Oxooctanoyl-CoA + H+ + NADH <=> (S)-3-Hydroxyoctanoyl-CoA + NAD+ | cytosol | 1.1.1.35, 1.1.1.211 | fadB [Y7U_RS17835] or fadJ [Y7U_RS12250] | -
3-hydroxyacyl-CoA dehydrogenase (3-oxooctanoyl-CoA) | (S)-3-Hydroxyoctanoyl-CoA + NAD+ => 3-Oxooctanoyl-CoA + H+ + NADH | cytosol | 1.1.1.35, 1.1.1.211 | fadJ [Y7U_RS12250] or fadB [Y7U_RS17835] | -
Acetyl-CoA C-acyltransferase (octanoyl-CoA) (r) | Acetyl-CoA + Octanoyl-CoA (n-C8:0CoA) <=> 3-Oxodecanoyl-CoA + CoA | cytosol | 2.3.1.9, 2.3.1.16 | fadI [Y7U_RS12255] or fadA [Y7U_RS17840] | -
3-hydroxyacyl-CoA dehydrogenase (3-oxodecanoyl-CoA) | 3-Oxodecanoyl-CoA + H+ + NADH <=> (S)-3-Hydroxydecanoyl-CoA + NAD+ | cytosol | 1.1.1.35, 1.1.1.211 | fadB [Y7U_RS17835] or fadJ [Y7U_RS12250] | -
3-hydroxyacyl-CoA dehydrogenase (3-oxodecanoyl-CoA) | (S)-3-Hydroxydecanoyl-CoA + NAD+ => 3-Oxodecanoyl-CoA + H+ + NADH | cytosol | 1.1.1.35, 1.1.1.211 | fadB [Y7U_RS17835] or fadJ [Y7U_RS12250] | -
Acetyl-CoA C-acyltransferase (decanoyl-CoA) (r) | Acetyl-CoA + Decanoyl-CoA (n-C10:0CoA) <=> 3-Oxododecanoyl-CoA + CoA | cytosol | 2.3.1.9 | fadI [Y7U_RS12255] or fadA [Y7U_RS17840] | -
3-hydroxyacyl-CoA dehydrogenase (3-oxododecanoyl-CoA) | 3-Oxododecanoyl-CoA + H+ + NADH <=> (S)-3-Hydroxydodecanoyl-CoA + NAD+ | cytosol | 1.1.1.35, 1.1.1.211 | fadB [Y7U_RS17835] or fadJ [Y7U_RS12250] | -
3-hydroxyacyl-CoA dehydrogenase (3-oxododecanoyl-CoA) | (S)-3-Hydroxydodecanoyl-CoA + NAD+ => 3-Oxododecanoyl-CoA + H+ + NADH | cytosol | 1.1.1.35, 1.1.1.211 | fadB [Y7U_RS17835] or fadJ [Y7U_RS12250] | -
Acetyl-CoA C-acyltransferase (dodecanoyl-CoA) (r) | Acetyl-CoA + Dodecanoyl-CoA (n-C12:0CoA) <=> 3-Oxotetradecanoyl-CoA + CoA | cytosol | 2.3.1.9, 2.3.1.16 | fadI [Y7U_RS12255] or fadA [Y7U_RS17840] | -
3-hydroxyacyl-CoA dehydrogenase (3-oxotetradecanoyl-CoA) | 3-Oxotetradecanoyl-CoA + H+ + NADH <=> (S)-3-Hydroxytetradecanoyl-CoA + NAD+ | cytosol | 1.1.1.35, 1.1.1.211 | fadB [Y7U_RS17835] or fadJ [Y7U_RS12250] | -
3-hydroxyacyl-CoA dehydrogenase (3-oxotetradecanoyl-CoA) | (S)-3-Hydroxytetradecanoyl-CoA + NAD+ => 3-Oxotetradecanoyl-CoA + H+ + NADH | cytosol | 1.1.1.35, 1.1.1.211 | fadB [Y7U_RS17835] or fadJ [Y7U_RS12250] | -
Acetyl-CoA C-acyltransferase (tetradecanoyl-CoA) (r) | Acetyl-CoA + Tetradecanoyl-CoA (n-C14:0CoA) <=> 3-Oxohexadecanoyl-CoA + CoA | cytosol | 2.3.1.9, 2.3.1.16, 2.3.1.155 | fadI [Y7U_RS12255] or fadA [Y7U_RS17840] | -
3-hydroxyacyl-CoA dehydrogenase (3-oxohexadecanoyl-CoA) | 3-Oxohexadecanoyl-CoA + H+ + NADH <=> (S)-3-Hydroxyhexadecanoyl-CoA + NAD+ | cytosol | 1.1.1.35, 1.1.1.211 | fadB [Y7U_RS17835] or fadJ [Y7U_RS12250] | -
3-hydroxyacyl-CoA dehydrogenase (3-oxohexadecanoyl-CoA) | (S)-3-Hydroxyhexadecanoyl-CoA + NAD+ => 3-Oxohexadecanoyl-CoA + H+ + NADH | cytosol | 1.1.1.35, 1.1.1.211 | fadB [Y7U_RS17835] or fadJ [Y7U_RS12250] | -
Acetyl-CoA acyltransferase (hexadecanoyl-CoA), (r) | 3-Oxooctadecanoyl-CoA + CoA <=> Acetyl-CoA + Palmitoyl-CoA (n-C16:0CoA) | cytosol | - | fadI [Y7U_RS12255] or fadA [Y7U_RS17840] | -
3-hydroxyacyl-CoA dehydrogenase (3-oxooctadecanoyl-CoA), peroxisomal | 3-Oxooctadecanoyl-CoA + H+ + NADH <=> (S)-3-Hydroxyoctadecanoyl-CoA + NAD+ | cytosol | 1.1.1.35 | fadB [Y7U_RS17835] or fadJ [Y7U_RS12250] | -
3-hydroxyacyl-CoA dehydrogenase (3-oxooctadecanoyl-CoA) | (S)-3-Hydroxyoctadecanoyl-CoA + NAD+ => 3-Oxooctadecanoyl-CoA + H+ + NADH | cytosol | 1.1.1.35 | fadB [Y7U_RS17835] or fadJ [Y7U_RS12250] | -

Subsystem: Membrane Lipid Metabolism